A drug

## Properties
  Formula: C25H36O4
  Exact mass: 400.2614
  Mol weight: 400.55

## Efficacy
  Antifibrotic, Anti-inflammatory

## Targets
  CNR2

## Pathways of the targets
  Neuroactive ligand-receptor interaction (hsa04080)

Name of this drug: Lenabasum (USAN/INN)
KEGG drug D11312
Also called: Ajulemic acid

## Classification
  Target-based classification of drugs > G Protein-coupled receptors > Rhodopsin family > Cannabinoid > CNR2

## Comment
  Treatment of systemic sclerosis, dermatomyositis or cystic fibrosis

## Cross-references
  CAS: 137945-48-3
  PubChem: 384585290
  PDB-CCD: AJA[PDBj]
